alpha-DQui4NBuS3OH-(1->4)-beta-D-GalNAc-(1->4)-alpha-L-Rha-(1->3)-alpha-D-GlcNAc6Ac-PP-Und (cpd47318) in ModelSEED biochemistry

formula C89H145N3O27P2, charge -2, mass 1751.076; SMILES CC(=O)N[C@H]1[C@H](O[C@@H]2[C@@H](O)[C@@H](O)[C@H](O[C@H]3[C@H](O)[C@@H](COC(C)=O)O[C@H](OP(=O)([O-])OP(=O)([O-])OC/C=C(/C)CC/C=C(/C)CC/C=C(/C)CC/C=C(/C)CC/C=C(/C)CC/C=C(/C)CC/C=C(/C)CC/C=C(/C)CC/C=C(\C)CC/C=C(\C)CCC=C(C)C)[C@@H]3NC(C)=O)O[C@H]2C)O[C@H](CO)[C@H](O[C@H]2O[C@H](C)[C@@H](NC(=O)C[C@H](C)O)[C@H](O)[C@H]2O)[C@@H]1O; InChIKey CAJKWTCSGZCTNT-MOFYYNMLSA-L

Synonyms: alpha-DQui4NBuS3OH-(1->4)-N-acetyl-beta-D-galactosaminyl-(1->4)-alpha-L-rhamnopyranosyl-(1->3)-N,6-diacetyl-alpha-D-glucosaminyl-diphospho-ditrans,octacis-undecaprenol

MetaCyc CPD-24432

Formed in:
- dTDP-4-deoxy-4-[(S)-3-hydroxybutanoylamino]-alpha-D-quinovose + beta-D-GalNAc-(1->4)-alpha-L-Rha-(1->3)-alpha-D-GlcNAc6Ac-PP-Und <=> H+ + dTDP + alpha-DQui4NBuS3OH-(1->4)-beta-D-GalNAc-(1->4)-alpha-L-Rha-(1->3)-alpha-D-GlcNAc6Ac-PP-Und (rxn58958)
- H+ [outside] + alpha-DQui4NBuS3OH-(1->4)-beta-D-GalNAc-(1->4)-alpha-L-Rha-(1->3)-alpha-D-GlcNAc6Ac-PP-Und [inside] <=> H+ [inside] + alpha-DQui4NBuS3OH-(1->4)-beta-D-GalNAc-(1->4)-alpha-L-Rha-(1->3)-alpha-D-GlcNAc6Ac-PP-Und [outside] (rxn59304)
Consumed in:
- 2 alpha-DQui4NBuS3OH-(1->4)-beta-D-GalNAc-(1->4)-alpha-L-Rha-(1->3)-alpha-D-GlcNAc6Ac-PP-Und <=> H+ + Bactoprenyl diphosphate + Escherichia coli serotype O:49 O antigen (rxn60692)